Organism: Pseudomonas aeruginosa PAO1
Location: Cytoplasmic
Specific function: endodeoxyribonuclease activity, producing 5'-phosphomonoesters

Protein: conserved hypothetical protein (PA2959); also called ycfH